Pathway: lactose degradation
Organism: Streptococcus gordonii (strain Challis / ATCC 35105 / BCRC 15272 / CH1 / DL1 / V288)

Class: Carbohydrate metabolism

Sub-pathway: D-galactose 6-phosphate and beta-D-glucose from lactose 6-phosphate
Step 1 of 1: 6-phospho-beta-galactosidase, gene lacG (SGO_1512), UniProt Q9EV38, EC 3.2.1.85
  a 6-phospho-beta-D-galactoside + H2O = D-galactose 6-phosphate + an alcohol [RHEA:24568]
  Evidence for the pathway: by sequence model
